1,2,4-trichlorobenzene degradation

Organisms with evidence: Cupriavidus sp. PS12, Pseudomonas sp. P51
Source: MetaCyc
The source copy stores no step order; order and directions below are inferred from shared metabolites.

Identifier: PWY-6091
Pathway class: Chlorobenzene Degradation
Expected taxonomic range: Pseudomonadota

Reaction steps:
1. 1,2,4-trichlorobenzene + oxygen + NADH + H+ => (1R,2S)-3,4,6-trichlorocyclohexa-3,5-diene-1,2-diol + NAD+ (EC 1.14.12.26; RXN-9877)
   enzyme: 1,2,4-trichlorobenzene dioxygenase [Cupriavidus sp. PS12], encoded by tecA2 (O24677) + tecA1 (O24676) + tecA3 (O24678) + tecA4 (O24679)
   enzyme: 1,2,4-trichlorobenzene dioxygenase [Pseudomonas sp. P51], encoded by tcbAb (Q52384) + tcbAa (Q52383) + tcbAc (Q52385) + tcbAd (Q52386)
2. (1R,2S)-3,4,6-trichlorocyclohexa-3,5-diene-1,2-diol + NAD+ => 3,4,6-trichlorocatechol + NADH + 2 H+ (EC 1.3.1.119; RXN-9880)
   enzyme: 1,2,4-trichlorobenzene dihydrodiol dehydrogenase [Pseudomonas sp. P51], encoded by tcbB (Q52387)
   enzyme: 1,2,4-trichlorobenzene dihydrodiol dehydrogenase [Cupriavidus sp. PS12], encoded by tecB (O69264)

Genes (10): tecA2, tecA1, tecA3, tecA4, tcbAb, tcbAa, tcbAc, tcbAd, tcbB, tecB
